RHEA:58008: ginsenoside F1 6-O-glucosyltransferase

Enzyme classification: EC 2.4.1.366, ginsenoside F1 6-O-glucosyltransferase; EC 2.4.1.367, ginsenoside 6-O-glucosyltransferase
Equation: (20S)-ginsenoside F1 + UDP-alpha-D-glucose = (20S)-ginsenoside Rg1 + UDP + H(+)
Left side:
- (20S)-ginsenoside F1 [ginsenoside F1]: CHEBI:77150; formula C36H62O9, charge 0; SMILES CC(C)=CCC[C@](C)(O[C@@H]1O[C@H](CO)[C@@H](O)[C@H](O)[C@H]1O)[C@H]1CC[C@]2(C)[C@@H]1[C@H](O)C[C@@H]1[C@@]3(C)CC[C@H](O)C(C)(C)[C@@H]3[C@@H](O)C[C@]12C
- UDP-alpha-D-glucose [UDP-α-D-glucose(2−)]: CHEBI:58885; formula C15H22N2O17P2, charge -2; SMILES O=c1ccn([C@@H]2O[C@H](COP(=O)([O-])OP(=O)([O-])O[C@H]3O[C@H](CO)[C@@H](O)[C@H](O)[C@H]3O)[C@@H](O)[C@H]2O)c(=O)[nH]1
Right side:
- (20S)-ginsenoside Rg1 [ginsenoside Rg1]: CHEBI:67987; formula C42H72O14, charge 0; SMILES CC(C)=CCC[C@](C)(O[C@@H]1O[C@H](CO)[C@@H](O)[C@H](O)[C@H]1O)[C@H]1CC[C@]2(C)[C@@H]1[C@H](O)C[C@@H]1[C@@]3(C)CC[C@H](O)C(C)(C)[C@@H]3[C@@H](O[C@@H]3O[C@H](CO)[C@@H](O)[C@H](O)[C@H]3O)C[C@]12C
- UDP [UDP(3−)]: CHEBI:58223; formula C9H11N2O12P2, charge -3; SMILES O=c1ccn([C@@H]2O[C@H](COP(=O)([O-])OP(=O)([O-])[O-])[C@@H](O)[C@H]2O)c(=O)[nH]1
- H(+) [hydron]: CHEBI:15378; formula H, charge 1; SMILES [H+]
Reaction SMILES (left to right): [H][C@]12C[C@@H](O)[C@]3([H])[C@@]([H])([C@](C)(CCC=C(C)C)O[C@@H]4O[C@H](CO)[C@@H](O)[C@H](O)[C@H]4O)CC[C@@]3(C)[C@]1(C)C[C@H](O)[C@@]1([H])C(C)(C)[C@@H](O)CC[C@]21C.O=C1C=CN([C@@H]2O[C@H](COP(=O)([O-])OP(=O)([O-])O[C@H]3O[C@H](CO)[C@@H](O)[C@H](O)[C@H]3O)[C@@H](O)[C@H]2O)C(=O)N1>>[H][C@]12C[C@@H](O)[C@]3([H])[C@@]([H])([C@](C)(CCC=C(C)C)O[C@@H]4O[C@H](CO)[C@@H](O)[C@H](O)[C@H]4O)CC[C@@]3(C)[C@]1(C)C[C@H](O[C@@H]1O[C@H](CO)[C@@H](O)[C@H](O)[C@H]1O)[C@@]1([H])C(C)(C)[C@@H](O)CC[C@]21C.O=C1C=CN([C@@H]2O[C@H](COP(=O)([O-])OP(=O)([O-])[O-])[C@@H](O)[C@H]2O)C(=O)N1.[H+]
Status: approved, chemically balanced.
Cross-references: MetaCyc RXN-19700

Enzymes curated in Swiss-Prot (3 proteins, 1 organisms):
- Panax ginseng (Korean ginseng): UGT103, UDP-glucosyltransferase 103 (A0A0K0PVL3; physiological direction left-to-right; curator inference; PMID:26032089); UGT101, UDP-glycosyltransferase 101 (A0A0K0PVM5; physiological direction left-to-right; experimental; PMID:26032089); UGT100, UDP-glycosyltransferase 100 (A0A0K0PVW1; physiological direction left-to-right; experimental; PMID:26032089)

Literature: PMID:26032089
